# Cyclin K-CDK12 complex
Organism: Mus musculus
Complex Portal accession: CPX-251
Assembly: Heterodimer

Cyclin-dependent protein kinase complex involved in regulation of different transcription phases. Phosphorylates the C-terminal domain (CTD) of RNA polymerase II (RNAP II). Preferentially phosphorylates 'Ser-5' in CTD repeats that are already phosphorylated at 'Ser-7', but can also phosphorylate 'Ser-2'.

Properties: CDKs have a two-lobed structure. The amino-terminal lobe contains beta-sheets, the carboxy-terminal lobe is rich in alpha-helices, and the active site is sandwiched in-between. In the cyclin-free, monomeric form the CDK catalytic cleft is closed by a region known as the T-loop, preventing enzymatic activity. Cyclin binding leads to a conformational change, enabling activation of catalytic activity. The orientation of the cyclin with respect to the kinase differs by about 25 degrees compared to the cell cycle associated Cyclin-Cdk complexes.

Gene Ontology: cyclin K-CDK12 complex (GO:0002944); cyclin-dependent protein serine/threonine kinase activity (GO:0004693); ATP binding (GO:0005524); positive regulation of transcription elongation by RNA polymerase II (GO:0032968); RNA polymerase II CTD heptapeptide repeat kinase activity (GO:0008353)

Components:
Ccnk (Cyclin-K, UniProt O88874), 1 copy
Cdk12 (Cyclin-dependent kinase 12, UniProt Q14AX6), 1 copy

EC: 2.7.11.22, 2.7.11.23
Rhea reactions: RHEA:10216, RHEA:17989, RHEA:46608
Evidence: biological system reconstruction evidence based on orthology evidence used in manual assertion (ECO:0005544)